# NrdR regulon

Organism: Streptococcus sanguinis SK36
Source: RegPrecise 3
Regulator type: Transcription factor
Regulation mode: repressor
Size: 9 genes in 2 operons
Method: comparative genomics reconstruction; positions are relative to the first gene's start codon

Regulated operons:
Operon ndrH-nrdE-SSA_0769-nrdF
  Sites: ACACTATATATTGTAT at -142 (score 5.6); ACACAATATTTAGTTC at -100 (score 4.6)
  ndrH (SSA_0771): Glutaredoxin-like protein NrdH
  nrdE (SSA_0770): Ribonucleotide reductase of class Ib (aerobic), alpha subunit (EC 1.17.4.1)
  SSA_0769: Hypothetical protein
  nrdF (SSA_0768): Ribonucleotide reductase of class Ib (aerobic), beta subunit (EC 1.17.4.1)
Operon nrdD-SDEG_2077-SAG2083-SAG2083-nrdG
  Sites: AATCAATATGTTGTGT at -217 (score 5.3); CCACAACATATTGATT at -176 (score 5)
  nrdD (SSA_2230): Ribonucleotide reductase of class III (anaerobic), large subunit (EC 1.17.4.2)
  SDEG_2077 (SSA_2229): Conserved hypothetical protein
  SAG2083 (SSA_2228): Predicted acetyltransferase (EC 2.3.1.-)
  SAG2083 (SSA_2227): Predicted acetyltransferase (EC 2.3.1.-)
  nrdG (SSA_2226): Ribonucleotide reductase of class III (anaerobic), activating protein (EC 1.97.1.4)

Biological process: Deoxyribonucleotide biosynthesis
Effector: Deoxyribonucleotides
Regulator family: NrdR
Regulator locus tag: SSA_1807
Regulog: NrdR - Streptococcaceae
